Angptl4 (MGI:MGI:1888999)
Organism: Mus musculus
Type: Gene Ontology causal activity model

Annotated activities:
- Angptl4 acts causally upstream of or within negative regulation of endothelial cell apoptotic process [PMID 10698685]
Other statements:
- Angptl4 (located in extracellular region) [PMID 10698685]